Relations of Homo sapiens succinate(2-) in HumanCyc, through Pathway Commons
Pathway Commons derived these pairs by rule from the database's reactions. Any PMIDs belong to those reactions, and may not test the pair.

succinate(2-) is produced from 1-methyladenine; 3-oxo monocarboxylic acid; phytanoyl-CoA [PMID 11555634, 16186124].